MNXR177479: RXN-9480.c

Reaction: norsolorinic acid + NAD(P)H = NAD(P) + (1'S)-averantin
Not balanced or not checked.
Compounds:
- norsolorinic acid (MNXM12482; chebi:71533), C20H17O7, charge -1, SMILES CCCCCC(=O)C1=C(O)C=C2C(=O)C3=C(C(=O)C2=C1O)C(O)=CC([O-])=C3
- NAD(P)H (MNXM162231; metacycM:NADH-P-OR-NOP), C21H26N7O14P2*, charge -2, SMILES [*]O[C@@H]1[C@H](O)[C@@H](COP(=O)([O-])OP(=O)([O-])OC[C@H]2O[C@@H](N3C=CCC(C(N)=O)=C3)[C@H](O)[C@@H]2O)O[C@H]1N1C=NC2=C1N=CN=C2N
- NAD(P) (MNXM137; metacycM:NAD-P-OR-NOP), C21H25N7O14P2*, charge -1, SMILES [*]O[C@@H]1[C@H](O)[C@@H](COP(=O)([O-])OP(=O)([O-])OC[C@H]2O[C@@H]([N+]3=CC=CC(C(N)=O)=C3)[C@H](O)[C@@H]2O)O[C@H]1N1C=NC2=C(N)N=CN=C21
- (1'S)-averantin (MNXM8323; chebi:77899), C20H19O7, charge -1, SMILES CCCCC[C@H](O)C1=C(O)C=C2C(=O)C3=C(C(=O)C2=C1O)C(O)=CC([O-])=C3

The same reaction in each source database:
- ModelSEED rxn25602 (RXN-9480.c): H+ + hexanoyl-1,3,6,8-tetrahydroxy-anthraquinone + NADH-P-OR-NOP = (1'S)-averantin + NAD-P-OR-NOP
